Rotenone
Gallus gallus, Comparative Toxicogenomics Database, MeSH D012402

Interactions in context:
- [Rotenone co-treated with Oligomycins] inhibits the reaction [Staurosporine results in increased activity of CASP3 protein] (PMID 14642398)

Effects on cell and tissue processes:
- [Rotenone co-treated with Oligomycins] inhibits the reaction [Staurosporine results in increased positive regulation of reactive oxygen species biosynthetic process], in Retinal Neurons, Cells, Cultured (PMID 14642398)
